MRPL47: pathway-derived functional interactions
Reactome functional interaction network. Organism: Homo sapiens.

- MRPL47 is acted on by [catalysis, same complex, shared input] AURKAIP1, CHCHD1, DAP3, ERAL1, KGD4, MRPS10, MRPS11, MRPS12, MRPS14, MRPS15, MRPS16, MRPS17, MRPS18A, MRPS18B, MRPS18C, MRPS2, MRPS21, MRPS22, MRPS23, MRPS24, MRPS25, MRPS26, MRPS27, MRPS28, MRPS30, MRPS31, MRPS33, MRPS34, MRPS35, MRPS5, MRPS6, MRPS7, MRPS9, PTCD3.
- MRPL47 is acted on by [catalysis, shared input] MTIF2, MTIF3.
- MRPL47 is functionally linked, without direction, to [same complex, shared input] GFM1, GFM2, MRPL58, MRRF, MTRF1L, TUFM.
- MRPL47 is functionally linked, without direction, to [same complex] GADD45GIP1, MRPL1, MRPL10, MRPL11, MRPL12, MRPL13, MRPL14, MRPL15, MRPL16, MRPL17, MRPL18, MRPL19, MRPL2, MRPL20, MRPL21, MRPL22, MRPL23, MRPL24, MRPL27, MRPL28, MRPL3, MRPL30, MRPL32, MRPL33, MRPL34, MRPL35, MRPL36, MRPL37, MRPL38, MRPL39, MRPL4, MRPL40, MRPL41, MRPL42, MRPL43, MRPL44, MRPL45, MRPL46, MRPL48, MRPL49, MRPL50, MRPL51, MRPL52, MRPL53, MRPL54, MRPL55, MRPL57, MRPL9, OXA1L.